dTDP-L-ristosamine (cpd19363) in ModelSEED biochemistry

formula C16H26N3O13P2, charge -1, mass 531.0; SMILES Cc1cn([C@H]2C[C@H](O)[C@@H](COP(=O)([O-])OP(=O)([O-])O[C@@H]3C[C@@H]([NH3+])[C@@H](O)[C@H](C)O3)O2)c(=O)[nH]c1=O; InChIKey CEQVCLWWGAYCPR-KUJJACLUSA-M

Synonyms: dTDP-3-amino-2,3,6-trideoxy-L-allose; dTDP-3-amino-2,3,6-trideoxy-L-ribo-hexose

KEGG C18092; MetaCyc CPD-11909

Formed in:
- dTDP-L-megosamine => dTDP-L-ristosamine (rxn39914)
Consumed in:
- dTDP-L-ristosamine + K-252c <=> H+ + dTDP + holyrine A (rxn21228)
- dTDP-L-ristosamine => dTDP 1-ester with 2,6-dideoxy-L-erythro-hexopyranos-3-ulose (rxn39913)